# hypothetical protein (PA1943)

Organism: Pseudomonas aeruginosa PAO1
Location: Cytoplasmic
Specific function: N-acetyltransferase activity